CDK2AP2P2 (Homo sapiens): relations recorded in Comparative Toxicogenomics Database

CDK2AP2P2 is affected by S-(1,2-dichlorovinyl)-L-cysteine [PMID 35811015].